Air Pollutants (part 39 of 49)
Mus musculus, Comparative Toxicogenomics Database, MeSH D000393

- [Air Pollutants results in increased abundance of Ozone] which results in increased expression of SLC24A2 mRNA (PMID 27106289)
- [Air Pollutants results in increased abundance of Particulate Matter] which results in decreased expression of SLC25A1 mRNA (PMID 29883952, 32780721)
- [Air Pollutants results in increased abundance of [Ozone co-treated with Soot]] which results in increased expression of SLC25A13 mRNA (PMID 34911549)
- [Air Pollutants results in increased abundance of Ozone] which results in increased expression of SLC25A13 mRNA (PMID 34911549)
- [Air Pollutants results in increased abundance of Particulate Matter] which results in increased expression of SLC25A17 mRNA (PMID 32579111)
- [Air Pollutants results in increased abundance of Particulate Matter] which results in increased expression of SLC25A22 mRNA (PMID 32579111)
- [Air Pollutants results in increased abundance of Particulate Matter] which results in increased expression of SLC25A23 mRNA (PMID 32579111)
- [Air Pollutants results in increased abundance of Ozone] which results in decreased expression of SLC25A27 mRNA (PMID 27106289)
- [Air Pollutants results in increased abundance of Ozone] which results in decreased expression of SLC25A28 mRNA (PMID 34911549)
- [Air Pollutants results in increased abundance of [Ozone co-treated with Soot]] which results in decreased expression of SLC25A29 mRNA (PMID 34911549)
- [Air Pollutants results in increased abundance of Ozone] which results in decreased expression of SLC25A29 mRNA (PMID 34911549)
- [Air Pollutants results in increased abundance of Particulate Matter] which results in increased expression of SLC25A33 mRNA (PMID 36008994)
- [Air Pollutants results in increased abundance of [Ozone co-treated with Soot]] which results in decreased expression of SLC25A37 mRNA (PMID 34911549)
- [Air Pollutants results in increased abundance of Ozone] which results in decreased expression of SLC25A37 mRNA (PMID 34911549)
- [Air Pollutants results in increased abundance of Particulate Matter] which results in increased expression of SLC25A37 mRNA (PMID 32579111)
- [Air Pollutants results in increased abundance of Soot] which results in increased expression of SLC25A37 mRNA (PMID 34911549)
- [Air Pollutants results in increased abundance of Particulate Matter] which results in decreased expression of SLC25A4 mRNA (PMID 33241196)
- [Air Pollutants results in increased abundance of Particulate Matter] which results in increased expression of SLC25A40 mRNA (PMID 29883952)
- [Air Pollutants results in increased abundance of [Ozone co-treated with Soot]] which results in decreased expression of SLC25A42 mRNA (PMID 34911549)
- [Air Pollutants results in increased abundance of Ozone] which results in decreased expression of SLC25A42 mRNA (PMID 34911549)
- [Air Pollutants results in increased abundance of Particulate Matter] which results in increased expression of SLC25A42 mRNA (PMID 32579111)
- [Air Pollutants results in increased abundance of Particulate Matter] which results in decreased expression of SLC25A45 mRNA (PMID 29883952)
- [Air Pollutants results in increased abundance of Ozone] which results in decreased expression of SLC26A10 mRNA (PMID 27106289)
- [Air Pollutants results in increased abundance of Particulate Matter] which results in increased expression of SLC26A10 mRNA (PMID 32579111)
- [Air Pollutants results in increased abundance of [Ozone co-treated with Soot]] which results in increased expression of SLC26A4 mRNA (PMID 34911549)
- [Air Pollutants results in increased abundance of Ozone] which results in increased expression of SLC26A4 mRNA (PMID 27106289, 34911549)
- [Air Pollutants results in increased abundance of [Ozone co-treated with Soot]] which results in decreased expression of SLC27A3 mRNA (PMID 34911549)
- [Air Pollutants results in increased abundance of [Ozone co-treated with Soot]] which results in decreased expression of SLC28A2 mRNA (PMID 34911549)
- [Air Pollutants results in increased abundance of Ozone] which results in decreased expression of SLC28A2 mRNA (PMID 34911549)
- [Air Pollutants results in increased abundance of [Ozone co-treated with Soot]] which results in decreased expression of SLC29A1 mRNA (PMID 34911549)
- [Air Pollutants results in increased abundance of Soot] which results in increased expression of SLC29A3 mRNA (PMID 34911549)
- [Air Pollutants results in increased abundance of Particulate Matter] which results in increased expression of SLC2A1 mRNA (PMID 30682754)
- [Air Pollutants results in increased abundance of Particulate Matter] which results in increased expression of SLC2A10 mRNA (PMID 29883952)
- [Air Pollutants results in increased abundance of Particulate Matter] which results in increased expression of SLC2A3 mRNA (PMID 32780721)
- [Air Pollutants results in increased abundance of Particulate Matter] which results in increased expression of SLC2A3 protein (PMID 39002939)
- [Air Pollutants results in increased abundance of Soot] which results in increased expression of SLC2A3 mRNA (PMID 34911549)
- [Air Pollutants results in increased abundance of Particulate Matter] which results in increased expression of SLC2A4RG-PS mRNA (PMID 32579111)
- [Air Pollutants results in increased abundance of Particulate Matter] which results in decreased expression of SLC2A5 mRNA (PMID 32780721)
- [Air Pollutants results in increased abundance of Particulate Matter] which results in increased expression of SLC2A5 mRNA (PMID 32579111)
- [Air Pollutants results in increased abundance of Soot] which results in increased expression of SLC2A6 mRNA (PMID 34911549)
- [Air Pollutants results in increased abundance of [Ozone co-treated with Soot]] which results in decreased expression of SLC2A9 mRNA (PMID 34911549)
- [Air Pollutants results in increased abundance of Ozone] which results in increased expression of SLC30A2 mRNA (PMID 34911549)
- [Air Pollutants results in increased abundance of Particulate Matter] which results in increased expression of SLC30A3 mRNA (PMID 32579111)
- [Air Pollutants results in increased abundance of Particulate Matter] which results in increased expression of SLC31A2 mRNA (PMID 36008994)
- [Air Pollutants results in increased abundance of Particulate Matter] which results in increased expression of SLC35A3 mRNA (PMID 32579111)
- [Air Pollutants results in increased abundance of Ozone] which results in increased expression of SLC35B4 mRNA (PMID 34911549)
- [Air Pollutants results in increased abundance of Particulate Matter] which results in increased expression of SLC35C1 mRNA (PMID 32579111)
- [Air Pollutants results in increased abundance of Ozone] which results in decreased expression of SLC35D3 mRNA (PMID 27106289)
- [Air Pollutants results in increased abundance of Particulate Matter] which results in increased expression of SLC35F1 mRNA (PMID 29883952)
- [Air Pollutants results in increased abundance of Ozone] which results in decreased expression of SLC35F3 mRNA (PMID 27106289)
- [Air Pollutants results in increased abundance of Ozone] which results in decreased expression of SLC35F4 mRNA (PMID 27106289)
- [Air Pollutants results in increased abundance of Ozone] which results in increased expression of SLC35G1 mRNA (PMID 34911549)
- [Air Pollutants results in increased abundance of Particulate Matter] which results in increased expression of SLC35G2 mRNA (PMID 32579111)
- [Air Pollutants results in increased abundance of Particulate Matter] which results in increased expression of SLC36A1 mRNA (PMID 32579111)
- [Air Pollutants results in increased abundance of [Ozone co-treated with Soot]] which results in decreased expression of SLC36A2 mRNA (PMID 34911549)
- [Air Pollutants results in increased abundance of Ozone] which results in decreased expression of SLC36A2 mRNA (PMID 34911549)
- [Air Pollutants results in increased abundance of Particulate Matter] which results in decreased expression of SLC37A2 mRNA (PMID 36008994)
- [Air Pollutants results in increased abundance of Ozone] which results in decreased expression of SLC38A3 mRNA (PMID 27106289)
- [Air Pollutants results in increased abundance of Particulate Matter] which results in increased expression of SLC38A4 mRNA (PMID 39180775)
- [Air Pollutants results in increased abundance of [Ozone co-treated with Soot]] which results in decreased expression of SLC38A5 mRNA (PMID 34911549)
- [Air Pollutants results in increased abundance of Particulate Matter] which results in increased expression of SLC38A7 mRNA (PMID 32579111)
- [Air Pollutants results in increased abundance of Particulate Matter] which results in increased expression of SLC38A9 mRNA (PMID 32579111)
- [Air Pollutants results in increased abundance of Ozone] which results in increased expression of SLC39A10 mRNA (PMID 34911549)
- [Air Pollutants results in increased abundance of Particulate Matter] which results in decreased expression of SLC39A10 mRNA (PMID 36008994)
- [Air Pollutants results in increased abundance of [Ozone co-treated with Soot]] which results in increased expression of SLC39A11 mRNA (PMID 34911549)
- [Air Pollutants results in increased abundance of Ozone] which results in increased expression of SLC39A11 mRNA (PMID 34911549)
- [Air Pollutants results in increased abundance of Ozone] which results in increased expression of SLC39A14 mRNA (PMID 34911549)
- [Air Pollutants results in increased abundance of Particulate Matter] which results in increased expression of SLC39A14 mRNA (PMID 30682754)
- [Air Pollutants results in increased abundance of [Ozone co-treated with Soot]] which results in increased expression of SLC39A2 mRNA (PMID 34911549)
- [Air Pollutants results in increased abundance of Ozone] which results in increased expression of SLC39A2 mRNA (PMID 34911549)
- [Air Pollutants results in increased abundance of Particulate Matter] which results in increased expression of SLC39A2 mRNA (PMID 36008994)
- [Air Pollutants results in increased abundance of Soot] which results in increased expression of SLC39A2 mRNA (PMID 34911549)
- [Air Pollutants results in increased abundance of Particulate Matter] which results in increased expression of SLC39A3 mRNA (PMID 32579111)
- [Air Pollutants results in increased abundance of Particulate Matter] which results in increased expression of SLC39A8 mRNA (PMID 32579111)
- [Air Pollutants results in increased abundance of Particulate Matter] which results in increased expression of SLC40A1 mRNA (PMID 36008994)
- [Air Pollutants results in increased abundance of Soot] which results in increased expression of SLC40A1 mRNA (PMID 34911549)
- [Air Pollutants results in increased abundance of Particulate Matter] which results in increased expression of SLC41A1 mRNA (PMID 32579111)
- [Air Pollutants results in increased abundance of Ozone] which results in increased expression of SLC41A2 mRNA (PMID 34911549)
- [Air Pollutants results in increased abundance of Ozone] which results in decreased expression of SLC43A1 mRNA (PMID 34911549)
- [Air Pollutants results in increased abundance of [Ozone co-treated with Soot]] which results in decreased expression of SLC43A3 mRNA (PMID 34911549)
- [Air Pollutants results in increased abundance of Ozone] which results in decreased expression of SLC43A3 mRNA (PMID 34911549)
- [Air Pollutants results in increased abundance of Ozone] which results in increased expression of SLC44A2 mRNA (PMID 34911549)
- [Air Pollutants results in increased abundance of Particulate Matter] which results in increased expression of SLC45A1 mRNA (PMID 32579111)
- [Air Pollutants results in increased abundance of Ozone] which results in decreased expression of SLC45A2 mRNA (PMID 27106289)
- [Air Pollutants results in increased abundance of [Ozone co-treated with Soot]] which results in increased expression of SLC47A2 mRNA (PMID 34911549)
- [Air Pollutants results in increased abundance of [Ozone co-treated with Soot]] which results in decreased expression of SLC4A1 mRNA (PMID 34911549)
- [Air Pollutants results in increased abundance of Ozone] which results in decreased expression of SLC4A1 mRNA (PMID 34911549)
- [Air Pollutants results in increased abundance of Soot] which results in increased expression of SLC4A1 mRNA (PMID 34911549)
- [Air Pollutants results in increased abundance of Particulate Matter] which results in increased expression of SLC4A3 mRNA (PMID 32579111)
- [Air Pollutants results in increased abundance of [Ozone co-treated with Soot]] which results in decreased expression of SLC4A5 mRNA (PMID 34911549)
- [Air Pollutants results in increased abundance of Particulate Matter] which results in increased expression of SLC4A7 mRNA (PMID 36008994)
- [Air Pollutants results in increased abundance of Soot] which results in decreased expression of SLC4A8 mRNA (PMID 34911549)
- [Air Pollutants results in increased abundance of Ozone] which results in decreased expression of SLC50A1 mRNA (PMID 34911549)
- [Air Pollutants results in increased abundance of [Ozone co-treated with Soot]] which results in increased expression of SLC5A1 mRNA (PMID 34911549)
- [Air Pollutants results in increased abundance of Ozone] which results in increased expression of SLC5A1 mRNA (PMID 34911549)
- [Air Pollutants results in increased abundance of [Ozone co-treated with Soot]] which results in decreased expression of SLC5A12 mRNA (PMID 34911549)
- [Air Pollutants results in increased abundance of Ozone] which results in decreased expression of SLC5A12 mRNA (PMID 27106289)
- [Air Pollutants results in increased abundance of Ozone] which results in decreased expression of SLC5A4B mRNA (PMID 27106289)
- [Air Pollutants results in increased abundance of Particulate Matter] which results in decreased expression of SLC5A8 mRNA (PMID 32579111)
- [Air Pollutants results in increased abundance of Particulate Matter] which results in increased expression of SLC66A1 mRNA (PMID 32579111)
- [Air Pollutants results in increased abundance of [Ozone co-treated with Soot]] which results in increased expression of SLC6A14 mRNA (PMID 34911549)
- [Air Pollutants results in increased abundance of Ozone] which results in increased expression of SLC6A14 mRNA (PMID 34911549)
- [Air Pollutants results in increased abundance of Ozone] which results in increased expression of SLC6A15 mRNA (PMID 34911549)
- [Air Pollutants results in increased abundance of Particulate Matter] which results in increased expression of SLC6A17 mRNA (PMID 32579111)
- [Air Pollutants results in increased abundance of Ozone] which results in decreased expression of SLC6A18 mRNA (PMID 27106289)
- [Air Pollutants results in increased abundance of Particulate Matter] which results in decreased expression of SLC6A19OS mRNA (PMID 29883952)
- [Air Pollutants results in increased abundance of [Ozone co-treated with Soot]] which results in decreased expression of SLC6A2 mRNA (PMID 34911549)
- [Air Pollutants results in increased abundance of Ozone] which results in decreased expression of SLC6A2 mRNA (PMID 34911549)
- [Air Pollutants results in increased abundance of [Ozone co-treated with Soot]] which results in decreased expression of SLC6A20A mRNA (PMID 34911549)
- [Air Pollutants results in increased abundance of Particulate Matter] which results in increased expression of SLC6A6 mRNA (PMID 32579111)
- [Air Pollutants results in increased abundance of Particulate Matter] which results in increased expression of SLC6A7 mRNA (PMID 32579111)
- [Air Pollutants results in increased abundance of [Ozone co-treated with Soot]] which results in decreased expression of SLC6A9 mRNA (PMID 34911549)
- [Air Pollutants results in increased abundance of Ozone] which results in decreased expression of SLC6A9 mRNA (PMID 34911549)
- [Air Pollutants results in increased abundance of Particulate Matter] which results in increased expression of SLC6A9 mRNA (PMID 32579111)
- [Air Pollutants results in increased abundance of Particulate Matter] which results in increased expression of SLC7A1 mRNA (PMID 32579111, 36008994)
- [Air Pollutants results in increased abundance of [Ozone co-treated with Soot]] which results in decreased expression of SLC7A10 mRNA (PMID 34911549)
- [Air Pollutants results in increased abundance of Ozone] which results in decreased expression of SLC7A10 mRNA (PMID 34911549)
- [Air Pollutants results in increased abundance of Ozone] which results in increased expression of SLC7A11 mRNA (PMID 27106289)
- [Air Pollutants results in increased abundance of Particulate Matter] which results in increased expression of SLC7A11 mRNA (PMID 36008994)
- [Air Pollutants results in increased abundance of [Ozone co-treated with Soot]] which results in increased expression of SLC7A14 mRNA (PMID 34911549)
- [Air Pollutants results in increased abundance of Particulate Matter] which results in increased expression of SLC7A2 mRNA (PMID 32780721)
- [Air Pollutants results in increased abundance of [Ozone co-treated with Soot]] which results in increased expression of SLC7A5 mRNA (PMID 34911549)
- [Air Pollutants results in increased abundance of Ozone] which results in increased expression of SLC7A5 mRNA (PMID 34911549)
- [Air Pollutants results in increased abundance of Particulate Matter] which results in increased expression of SLC7A5 mRNA (PMID 32579111, 34356074)
- [Air Pollutants results in increased abundance of [Ozone co-treated with Soot]] which results in increased expression of SLC7A6 mRNA (PMID 34911549)
- [Air Pollutants results in increased abundance of Ozone] which results in increased expression of SLC7A6 mRNA (PMID 34911549)
- [Air Pollutants results in increased abundance of Particulate Matter] which results in increased expression of SLC7A7 mRNA (PMID 36008994)
- [Air Pollutants results in increased abundance of Soot] which results in decreased expression of SLC7A7 mRNA (PMID 34911549)
- [Air Pollutants results in increased abundance of Particulate Matter] which results in increased expression of SLC7A8 mRNA (PMID 32579111)
- [Air Pollutants results in increased abundance of Particulate Matter] which results in increased expression of SLC8A2 mRNA (PMID 32579111)
- [Air Pollutants results in increased abundance of Particulate Matter] which results in increased expression of SLC9A1 mRNA (PMID 32579111)
- [Air Pollutants results in increased abundance of Particulate Matter] which results in increased expression of SLC9A5 mRNA (PMID 32579111)
- [Air Pollutants results in increased abundance of Ozone] which results in increased expression of SLC9A6 mRNA (PMID 34911549)
- [Air Pollutants results in increased abundance of Ozone] which results in increased expression of SLC9A9 mRNA (PMID 27106289)
- [Air Pollutants results in increased abundance of Particulate Matter] which results in decreased expression of SLC9A9 mRNA (PMID 36008994)
- [Air Pollutants results in increased abundance of Particulate Matter] which results in increased expression of SLCO1A1 mRNA (PMID 29883952)
- [Air Pollutants results in increased abundance of Particulate Matter] which results in increased expression of SLCO1A4 mRNA (PMID 29883952)
- [Air Pollutants results in increased abundance of [Ozone co-treated with Soot]] which results in increased expression of SLCO1A5 mRNA (PMID 34911549)
- [Air Pollutants results in increased abundance of Ozone] which results in increased expression of SLCO1A5 mRNA (PMID 34911549)
- [Air Pollutants results in increased abundance of Particulate Matter] which results in increased expression of SLCO2A1 mRNA (PMID 34356074)
- [Air Pollutants results in increased abundance of [Ozone co-treated with Soot]] which results in decreased expression of SLCO2B1 mRNA (PMID 34911549)
- [Air Pollutants results in increased abundance of Ozone] which results in increased expression of SLCO4C1 mRNA (PMID 34911549)
- [Air Pollutants results in increased abundance of [Ozone co-treated with Soot]] which results in decreased expression of SLCO5A1 mRNA (PMID 34911549)
- [Air Pollutants results in increased abundance of [Ozone co-treated with Soot]] which results in increased expression of SLF1 mRNA (PMID 34911549)
- [Air Pollutants results in increased abundance of Ozone] which results in increased expression of SLF1 mRNA (PMID 34911549)
- [Air Pollutants results in increased abundance of [Ozone co-treated with Soot]] which results in decreased expression of SLFN1 mRNA (PMID 34911549)
- [Air Pollutants results in increased abundance of Soot] which results in increased expression of SLFN1 mRNA (PMID 34911549)
- [Air Pollutants results in increased abundance of Particulate Matter] which results in increased expression of SLFN10 mRNA (PMID 36008994)
- [Air Pollutants results in increased abundance of [Ozone co-treated with Soot]] which results in decreased expression of SLFN2 mRNA (PMID 34911549)
- [Air Pollutants results in increased abundance of Ozone] which results in decreased expression of SLFN2 mRNA (PMID 34911549)
- [Air Pollutants results in increased abundance of Soot] which results in increased expression of SLFN2 mRNA (PMID 34911549)
- [Air Pollutants results in increased abundance of [Ozone co-treated with Soot]] which results in decreased expression of SLFN4 mRNA (PMID 34911549)
- [Air Pollutants results in increased abundance of Ozone] which results in decreased expression of SLFN4 mRNA (PMID 34911549)
- [Air Pollutants results in increased abundance of Particulate Matter] which results in increased expression of SLFN4 mRNA (PMID 36008994)
- [Air Pollutants results in increased abundance of Soot] which results in increased expression of SLFN4 mRNA (PMID 34911549)
- [Air Pollutants results in increased abundance of [Ozone co-treated with Soot]] which results in decreased expression of SLFN5 mRNA (PMID 34911549)
- [Air Pollutants results in increased abundance of Ozone] which results in decreased expression of SLFN5 mRNA (PMID 34911549)
- [Air Pollutants results in increased abundance of Particulate Matter] which results in increased expression of SLFN5 mRNA (PMID 36008994)
- [Air Pollutants results in increased abundance of [Ozone co-treated with Soot]] which results in decreased expression of SLFN8 mRNA (PMID 34911549)
- [Air Pollutants results in increased abundance of Ozone] which results in decreased expression of SLFN8 mRNA (PMID 34911549)
- [Air Pollutants results in increased abundance of Particulate Matter] which results in increased expression of SLFN8 mRNA (PMID 36008994)
- [Air Pollutants results in increased abundance of [Ozone co-treated with Soot]] which results in increased expression of SLFN9 mRNA (PMID 34911549)
- [Air Pollutants results in increased abundance of Ozone] which results in increased expression of SLFN9 mRNA (PMID 34911549)
- [Air Pollutants results in increased abundance of [Ozone co-treated with Soot]] which results in increased expression of SLIRP mRNA (PMID 34911549)
- [Air Pollutants results in increased abundance of Particulate Matter] which results in increased expression of SLIRP mRNA (PMID 32579111)
- [Air Pollutants results in increased abundance of Particulate Matter] which results in increased expression of SLIT1 mRNA (PMID 32579111)
- [Air Pollutants results in increased abundance of Particulate Matter] which results in increased expression of SLIT2 mRNA (PMID 29883952)
- [Air Pollutants results in increased abundance of [Ozone co-treated with Soot]] which results in decreased expression of SLIT3 mRNA (PMID 34911549)
- [Air Pollutants results in increased abundance of Particulate Matter] which results in increased expression of SLIT3 mRNA (PMID 32579111)
- [Air Pollutants results in increased abundance of Particulate Matter] which results in increased expression of SLITRK3 mRNA (PMID 32579111)
- [Air Pollutants results in increased abundance of Ozone] which results in decreased expression of SLN mRNA (PMID 34911549)
- [Air Pollutants results in increased abundance of [Ozone co-treated with Soot]] which results in increased expression of SLPI mRNA (PMID 34911549)
- [[Air Pollutants results in increased abundance of Particulate Matter] which co-treated with Ovalbumin] results in increased expression of SLPI mRNA (PMID 32846909)
- [Air Pollutants results in increased abundance of Soot] which results in increased expression of SLPI mRNA (PMID 34911549)
- [Air Pollutants results in increased abundance of Ozone] which results in decreased expression of SLURP1 mRNA (PMID 27106289)
- [Air Pollutants results in increased abundance of [Ozone co-treated with Soot]] which results in increased expression of SLX4IP mRNA (PMID 34911549)
- [Air Pollutants results in increased abundance of Ozone] which results in increased expression of SLX4IP mRNA (PMID 34911549)
- [Air Pollutants results in increased abundance of Particulate Matter] which results in increased expression of SMAD3 mRNA (PMID 32579111)
- [Air Pollutants results in increased abundance of Ozone] which results in increased expression of SMAD5 mRNA (PMID 27106289)
- [Air Pollutants results in increased abundance of [Ozone co-treated with Soot]] which results in decreased expression of SMAD6 mRNA (PMID 34911549)
- [Air Pollutants results in increased abundance of Ozone] which results in decreased expression of SMAD6 mRNA (PMID 34911549)
- [Air Pollutants results in increased abundance of [Ozone co-treated with Soot]] which results in decreased expression of SMAD7 mRNA (PMID 34911549)
- [Air Pollutants results in increased abundance of [Ozone co-treated with Soot]] which results in decreased expression of SMAD9 mRNA (PMID 34911549)
- [Air Pollutants results in increased abundance of Ozone] which results in decreased expression of SMAGP mRNA (PMID 34911549)
- [Air Pollutants results in increased abundance of Ozone] which results in decreased expression of SMARCA2 mRNA (PMID 27106289)
- [Air Pollutants results in increased abundance of Particulate Matter] which results in increased expression of SMARCA4 mRNA (PMID 32579111)
- [Air Pollutants results in increased abundance of Particulate Matter] which results in increased expression of SMARCD1 mRNA (PMID 32579111)
- [Air Pollutants results in increased abundance of [Ozone co-treated with Soot]] which results in increased expression of SMBD1 mRNA (PMID 34911549)
- [Air Pollutants results in increased abundance of Ozone] which results in increased expression of SMBD1 mRNA (PMID 34911549)
- [Air Pollutants results in increased abundance of [Ozone co-treated with Soot]] which results in increased expression of SMC2 mRNA (PMID 34911549)
- [Air Pollutants results in increased abundance of Ozone] which results in increased expression of SMC2 mRNA (PMID 34911549)
- [Air Pollutants results in increased abundance of Particulate Matter] which results in decreased expression of SMC2 mRNA (PMID 36008994)
- [Air Pollutants results in increased abundance of [Ozone co-treated with Soot]] which results in increased expression of SMC4 mRNA (PMID 34911549)
- [Air Pollutants results in increased abundance of Particulate Matter] which results in decreased expression of SMC4 mRNA (PMID 36008994)
- [Air Pollutants results in increased abundance of Particulate Matter] which results in increased expression of SMCO3 mRNA (PMID 32579111)
- [Air Pollutants results in increased abundance of Ozone] which results in increased expression of SMG6 mRNA (PMID 27106289)
- [Air Pollutants results in increased abundance of Particulate Matter] which results in increased expression of SMG6 mRNA (PMID 32579111)
- [Air Pollutants results in increased abundance of [Ozone co-treated with Soot]] which results in decreased expression of SMG7 mRNA (PMID 34911549)
- [Air Pollutants results in increased abundance of Particulate Matter] which results in increased expression of SMG9 mRNA (PMID 32579111)
- [Air Pollutants results in increased abundance of Particulate Matter] which results in increased expression of SMIM10L1 mRNA (PMID 32579111)
- [Air Pollutants results in increased abundance of Particulate Matter] which results in increased expression of SMIM15 mRNA (PMID 32579111)
- [Air Pollutants results in increased abundance of Particulate Matter] which results in increased expression of SMIM17 mRNA (PMID 32579111)
- [Air Pollutants results in increased abundance of [Ozone co-treated with Soot]] which affects the expression of SMIM24 mRNA (PMID 34911549)
- [Air Pollutants results in increased abundance of Ozone] which results in decreased expression of SMIM26 mRNA (PMID 34911549)
- [Air Pollutants results in increased abundance of [Ozone co-treated with Soot]] which results in increased expression of SMIM33 mRNA (PMID 34911549)
- [Air Pollutants results in increased abundance of Ozone] which results in decreased expression of SMIM5 mRNA (PMID 34911549)
- [Air Pollutants results in increased abundance of Particulate Matter] which results in increased expression of SMIM7 mRNA (PMID 32579111)
- [Air Pollutants results in increased abundance of [Ozone co-treated with Soot]] which results in increased expression of SMIM8 mRNA (PMID 34911549)
- [Air Pollutants results in increased abundance of Ozone] which results in decreased expression of SMOK2A mRNA (PMID 27106289)
- [Air Pollutants results in increased abundance of Particulate Matter] which results in increased expression of SMPD3 mRNA (PMID 32579111)
- [Air Pollutants results in increased abundance of Particulate Matter] which results in increased expression of SMPDL3A mRNA (PMID 32579111)
- [Air Pollutants results in increased abundance of Particulate Matter] which results in decreased expression of SMR3A mRNA (PMID 29883952)
- [Air Pollutants results in increased abundance of Particulate Matter] which results in increased expression of SMURF1 mRNA (PMID 32579111)
